Automatic matches of the figure's words to Homo sapiens gene names (unchecked): PKD2, CREBBP, VEGFA

Caption: Inflammatory responses induced by metal ions and acidic pH: cellular responses mediated by OGR1 in addition to HIF-1α and HIF-2α. The main mechanisms of restenosis after stent implantation are thought to involve neointimal hyperplasia and inflammatory responses. It has been suggested that metal ions released from the stent are involved in these processes through HIF-1α and/or HIF-2α. Furthermore, this study suggests that OGR1, which is a receptor functioning as a sensor for both protons and metal ions, displaying mechanistic synergy under pathological vascular conditions, could trigger signaling pathways such as intracellular Ca2+ mobilization and play a role in regulating inflammatory reaction. HIF, hypoxia-inducible factor; OGR1, ovarian cancer G protein–coupled receptor 1
Paper: The proton-sensing OGR1 receptor and hypoxia-inducible factors promote metal ion–induced inflammatory responses in coronary artery smooth muscle cells. Koichi Sato, et al. J Biol Chem. 2025 Dec;301(12). PMC12661440, F10
Pathway figure: Inflammatory responses induced by metal ions and acidic pH: cellular responses mediated by OGR1 in addition to HIF-1A and HIF-2A
